MNXR106146: Resistance-Nodulation-Cell Division (RND)

Reaction: hydrogencarbonate [side 1] + 2,4-dinitrophenyl-S-glutathione [side 1] + leukotriene E4 [side 2] = hydrogencarbonate [side 2] + 2,4-dinitrophenyl-S-glutathione [side 2] + leukotriene E4 [side 1]
Mass and charge balanced. Transport between compartments.
EC numbers: 2.A.60.1.5

The same reaction in each source database:
- BiGG r2249 (Resistance-Nodulation-Cell Division (RND)): Bicarbonate [extracellular] + Leukotriene E4 cytosol [cytosol] + S-glutathionyl-2-4-dinitrobenzene [extracellular] = Bicarbonate [cytosol] + Leukotriene E4 cytosol [extracellular] + S-glutathionyl-2-4-dinitrobenzene [cytosol]
- VMH r2249: Bicarbonate [cytosol] + leukotriene E4(1-) [extracellular] + 1-(S-Glutathionyl)-2,4-Dinitrobenzene [cytosol] => Bicarbonate [extracellular] + leukotriene E4(1-) [cytosol] + 1-(S-Glutathionyl)-2,4-Dinitrobenzene [extracellular]
